Reaction: H2O + 2,4-Dihydroxy-6-(N'-ethyl)amino-1,3,5-triazine <-> Ethylamine + Cyanuric acid (SABIO-RK)